Clofazimine
Mus musculus, Comparative Toxicogenomics Database, MeSH D002991

Effects on cell and tissue processes:
- [Clofazimine affects regulation of mitochondrial membrane potential] which results in increased membrane depolarization, in Neurons, Cell Line, Tumor, Mitochondria (PMID 37429421)
- Clofazimine results in increased membrane depolarization, in Neurons, Cell Line, Tumor, Mitochondria (PMID 37429421)
- Clofazimine affects regulation of mitochondrial membrane potential, in Neurons, Cell Line, Tumor, Mitochondria (PMID 37429421)
